isoliquiritigenin 2'-methyl ether
Homo sapiens, Comparative Toxicogenomics Database, MeSH C550177

Isoliquiritigenin 2'-methyl ether results in increased expression of protein:
- CDKN1A, HMOX1, TP53 (PMID 20040371)

Isoliquiritigenin 2'-methyl ether results in decreased expression of protein:
- CDKN1B (PMID 20040371)

Isoliquiritigenin 2'-methyl ether results in increased phosphorylation of protein:
- MAPK8 (PMID 20040371)

Isoliquiritigenin 2'-methyl ether affects the localization of protein:
- NFE2L2 (PMID 20040371)

Isoliquiritigenin 2'-methyl ether results in increased activity of protein:
- RELA (PMID 20040371)

Interactions in context:
- isoliquiritigenin 2'-methyl ether results in increased degradation of and results in increased phosphorylation of NFKBIA protein (PMID 20040371)
